A KEGG ortholog group

Reactions catalysed:
Ferruginol + [Reduced NADPH---hemoprotein reductase] + Oxygen <=> 11-Hydroxyferruginol + [Oxidized NADPH---hemoprotein reductase] + H2O (R11951)
Abieta-8,11,13-triene + [Reduced NADPH---hemoprotein reductase] + Oxygen <=> Ferruginol + [Oxidized NADPH---hemoprotein reductase] + H2O (R12652)

Pathways:
Diterpenoid biosynthesis (map00904)
Biosynthesis of secondary metabolites (map01110)

Functional classification:
KEGG Orthology (KO) > Brite Hierarchies > Protein families: metabolism > Cytochrome P450
Enzymes > 1. Oxidoreductases > 1.14  Acting on paired donors, with incorporation or reduction of molecular oxygen > 1.14.14  With reduced flavin or flavoprotein as one donor, and incorporation of one atom of oxygen into the other donor > 1.14.14.60  ferruginol monooxygenase
Enzymes > 1. Oxidoreductases > 1.14  Acting on paired donors, with incorporation or reduction of molecular oxygen > 1.14.14  With reduced flavin or flavoprotein as one donor, and incorporation of one atom of oxygen into the other donor > 1.14.14.175  ferruginol synthase
Cytochrome P450 > Cytochrome P450, plant type > CYP76 family

This ortholog is ferruginol synthase / ferruginol monooxygenase.
KEGG ortholog K22636
Symbol: CYP76AH24
EC: 1.14.14.175, 1.14.14.60

References:
Ignea C et al. Carnosic acid biosynthesis elucidated by a synthetic biology platform. Proc Natl Acad Sci U S A 113:3681-6 (2016) doi:10.1073/pnas.1523787113
